Organism: Homo sapiens
Source: DisGeNet, disease

Members (9):
1. CAV3, MYBPC3, MYH6, MYH7, MYL2, MYLK2, TNNI3, TNNT2, TPM1

Category: Idiopathic hypertrophic subaortic stenosis